A KEGG ortholog group

Pathways
- MAPK signaling pathway - fly (map04013)
- IgSF CAM signaling (map04517)

Functional classification
- KEGG Orthology (KO) > Brite Hierarchies > Protein families: signaling and cellular processes > Domain-containing proteins not elsewhere classified
- Domain-containing proteins not elsewhere classified > Phosphotyrosine binding (PTB) domain-containing proteins > IRS related family proteins

Name of this ortholog: docking protein 2
KEGG ortholog K20234
Symbol: DOK2

Genes in model organisms
- Homo sapiens (human): DOK2
- Mus musculus (house mouse): Dok2
- Drosophila melanogaster (fruit fly): Dok
- Rattus norvegicus (rat): Dok2
- Danio rerio (zebrafish): dok2

References
- Di Cristofano A et al. Molecular cloning and characterization of p56dok-2 defines a new family of RasGAP-binding proteins. J Biol Chem 273:4827-30 (1998) PMID:9478921
- Hughan SC and Watson SP. Differential regulation of adapter proteins Dok2 and Dok1 in platelets, leading to an association of Dok2 with integrin alphaIIbbeta3. J Thromb Haemost 5:387-94 (2007) doi:10.1111/j.1538-7836.2007.02307.x
